Pathway: L-arginine biosynthesis
Organism: Brucella ovis (strain ATCC 25840 / 63/290 / NCTC 10512)

Class: Amino-acid biosynthesis

Sub-pathway: N(2)-acetyl-L-ornithine from L-glutamate
Step 2 of 4: Acetylglutamate kinase, gene argB (BOV_A0966), UniProt A5VVT1, EC 2.7.2.8
  N-acetyl-L-glutamate + ATP = N-acetyl-L-glutamyl 5-phosphate + ADP [RHEA:14629]
  Location: Cytoplasm
  Function: Catalyzes the ATP-dependent phosphorylation of N-acetyl-L-glutamate.
  Evidence for the pathway: by sequence model
Step 3 of 4: N-acetyl-gamma-glutamyl-phosphate reductase, gene argC (BOV_0783), UniProt A5VPX1, EC 1.2.1.38
  N-acetyl-L-glutamate 5-semialdehyde + phosphate + NADP(+) = N-acetyl-L-glutamyl 5-phosphate + NADPH + H(+) [RHEA:21588]
  Location: Cytoplasm
  Function: Catalyzes the NADPH-dependent reduction of N-acetyl-5-glutamyl phosphate to yield N-acetyl-L-glutamate 5-semialdehyde.
  Evidence for the pathway: by sequence model

Sub-pathway: carbamoyl phosphate from bicarbonate
Step 1 of 1: Carbamoyl phosphate synthase small chain, gene carA (BOV_1439), UniProt A5VRM1, EC 6.3.5.5
  hydrogencarbonate + L-glutamine + 2 ATP + H2O = carbamoyl phosphate + L-glutamate + 2 ADP + phosphate + 2 H(+) [RHEA:18633]
  L-glutamine + H2O = L-glutamate + NH4(+) [RHEA:15889]
  Function: Small subunit of the glutamine-dependent carbamoyl phosphate synthetase (CPSase). CPSase catalyzes the formation of carbamoyl phosphate from the ammonia moiety of glutamine, carbonate, and phosphate donated by ATP, constituting the first step of 2 biosynthetic pathways, one leading to arginine and/or urea and the other to pyrimidine nucleotides. The small subunit (glutamine amidotransferase) binds and cleaves glutamine to supply the large subunit with the substrate ammonia.
  Evidence for the pathway: by sequence model

Sub-pathway: L-arginine from L-ornithine and carbamoyl phosphate
Step 1 of 3: Ornithine carbamoyltransferase, gene argF (BOV_0315), UniProt A5VNP2, EC 2.1.3.3
  carbamoyl phosphate + L-ornithine = L-citrulline + phosphate + H(+) [RHEA:19513]
  Location: Cytoplasm
  Evidence for the pathway: by sequence model
Step 2 of 3: Argininosuccinate synthase, gene argG (BOV_0073), UniProt A5VN19, EC 6.3.4.5
  L-citrulline + L-aspartate + ATP = 2-(N(omega)-L-arginino)succinate + AMP + diphosphate + H(+) [RHEA:10932]
  Location: Cytoplasm
  Evidence for the pathway: by sequence model
